Alpha-ribazole biosynthesis in Escherichia coli (strain SMS-3-5 / SECEC)

Class: Nucleoside biosynthesis

Sub-pathway: alpha-ribazole from 5,6-dimethylbenzimidazole
Step 1 of 2: Nicotinate-nucleotide--dimethylbenzimidazole phosphoribosyltransferase, gene cobT (EcSMS35_1133), UniProt B1LPV7, EC 2.4.2.21
  5,6-dimethylbenzimidazole + nicotinate beta-D-ribonucleotide = alpha-ribazole 5'-phosphate + nicotinate + H(+) [RHEA:11196]
  Evidence for the pathway: by sequence model
